Olanzapine
Mus musculus, Comparative Toxicogenomics Database, MeSH D000077152

Olanzapine results in increased expression of mRNA:
- Agrp, Gfap, Ghsr, Nfkb1, Npy, Prkag2, Trpv1, Trpv3 (PMID 32652086)
- Il10, Il1b, Il6, Tnf (PMID 30695037)
- Adipoq, Fasn, Srebf1 (PMID 17651982)
- Dclk1, Kcna1, Nptn (PMID 18797397)
- Fabp1, Slc27a2, Slc27a5 (PMID 31437515)
- Gclc, Hmox1 (PMID 37005277)

Olanzapine results in decreased expression of mRNA:
- Ctnnb1, Kcnab1, Kcnip3, Klc1, Mal, Ncan, Nedd4, Numbl, Plp1, Prrc2a, Rapgef4, Rtn4, S100a9, Serpini1, Sypl1 (PMID 18797397)
- Acaca, Akt1, Pik3r1, Pomc (PMID 32652086)
- Slc22a5 (PMID 31437515)
- Slc7a11 (PMID 37005277)

Olanzapine results in decreased expression of protein:
- Kcnip3, Nedd4 (PMID 18797397)
- Adipoq (PMID 32652086)
- Il10 (PMID 30695037)
- Nfe2l2 (PMID 37019375)
- Slc22a5 (PMID 31437515)

Olanzapine results in increased expression of protein:
- Il1b, Il6, Tnf (PMID 30695037)
- Ghrl, Lep (PMID 32652086)
- Gpt (PMID 37019375)

Olanzapine binds to protein:
- Drd1, Drd2, Hrh1, Htr2a, Htr2c (PMID 24389121)

Olanzapine results in increased expression of protein alternative form:
- Pparg (PMID 17651982)

Olanzapine results in decreased activity of protein:
- Sod1 (PMID 37019375)

Interactions in context:
- capsazepine inhibits the reaction [Olanzapine results in decreased expression of ACACA mRNA] (PMID 32652086)
- Metformin inhibits the reaction [Olanzapine results in decreased expression of ACACA mRNA] (PMID 32652086)
- Ruthenium Red inhibits the reaction [Olanzapine results in decreased expression of ACACA mRNA] (PMID 32652086)
- capsazepine inhibits the reaction [Olanzapine results in decreased expression of ADIPOQ protein] (PMID 32652086)
- Metformin inhibits the reaction [Olanzapine results in decreased expression of ADIPOQ protein] (PMID 32652086)
- Ruthenium Red inhibits the reaction [Olanzapine results in decreased expression of ADIPOQ protein] (PMID 32652086)
- Metformin inhibits the reaction [Olanzapine results in increased expression of AGRP mRNA] (PMID 32652086)
- Ruthenium Red inhibits the reaction [Olanzapine results in increased expression of AGRP mRNA] (PMID 32652086)
- capsazepine inhibits the reaction [Olanzapine results in decreased expression of AKT1 mRNA] (PMID 32652086)
- Metformin inhibits the reaction [Olanzapine results in decreased expression of AKT1 mRNA] (PMID 32652086)
- Ruthenium Red inhibits the reaction [Olanzapine results in decreased expression of AKT1 mRNA] (PMID 32652086)
- capsazepine inhibits the reaction [Olanzapine results in increased expression of GFAP mRNA] (PMID 32652086)
- Metformin inhibits the reaction [Olanzapine results in increased expression of GFAP mRNA] (PMID 32652086)
- Ruthenium Red inhibits the reaction [Olanzapine results in increased expression of GFAP mRNA] (PMID 32652086)
- capsazepine inhibits the reaction [Olanzapine results in increased expression of GHRL protein] (PMID 32652086)
- Metformin inhibits the reaction [Olanzapine results in increased expression of GHRL protein] (PMID 32652086)
- Ruthenium Red inhibits the reaction [Olanzapine results in increased expression of GHRL protein] (PMID 32652086)
- capsazepine inhibits the reaction [Olanzapine results in increased expression of GHSR mRNA] (PMID 32652086)
- Metformin inhibits the reaction [Olanzapine results in increased expression of GHSR mRNA] (PMID 32652086)
- Ruthenium Red inhibits the reaction [Olanzapine results in increased expression of GHSR mRNA] (PMID 32652086)
- Dietary Fats promotes the reaction [Olanzapine results in increased expression of GPT protein] (PMID 37019375)
- Lithium inhibits the reaction [Olanzapine results in decreased expression of IL10 protein] (PMID 30695037)
- Lithium inhibits the reaction [Olanzapine results in increased expression of IL1B mRNA] (PMID 30695037)
- Lithium inhibits the reaction [Olanzapine results in increased expression of IL1B protein] (PMID 30695037)
- capsazepine inhibits the reaction [Olanzapine results in increased expression of IL6 protein] (PMID 32652086)
- Lithium inhibits the reaction [Olanzapine results in increased expression of IL6 mRNA] (PMID 30695037)
- Lithium inhibits the reaction [Olanzapine results in increased expression of IL6 protein] (PMID 30695037)
- Metformin inhibits the reaction [Olanzapine results in increased expression of IL6 protein] (PMID 32652086)
- Ruthenium Red inhibits the reaction [Olanzapine results in increased expression of IL6 protein] (PMID 32652086)
- Olanzapine promotes the reaction [SREBF1 protein results in increased expression of LDLR mRNA] (PMID 17651982)
- capsazepine inhibits the reaction [Olanzapine results in increased expression of LEP protein] (PMID 32652086)
- Metformin inhibits the reaction [Olanzapine results in increased expression of LEP protein] (PMID 32652086)
- Ruthenium Red inhibits the reaction [Olanzapine results in increased expression of LEP protein] (PMID 32652086)
- capsazepine inhibits the reaction [Olanzapine results in increased expression of NFKB1 mRNA] (PMID 32652086)
- Ruthenium Red inhibits the reaction [Olanzapine results in increased expression of NFKB1 mRNA] (PMID 32652086)
- capsazepine inhibits the reaction [Olanzapine results in increased expression of NPY mRNA] (PMID 32652086)
- Metformin inhibits the reaction [Olanzapine results in increased expression of NPY mRNA] (PMID 32652086)
- Ruthenium Red inhibits the reaction [Olanzapine results in increased expression of NPY mRNA] (PMID 32652086)
- capsazepine inhibits the reaction [Olanzapine results in decreased expression of PIK3R1 mRNA] (PMID 32652086)
- Metformin inhibits the reaction [Olanzapine results in decreased expression of PIK3R1 mRNA] (PMID 32652086)
- Ruthenium Red inhibits the reaction [Olanzapine results in decreased expression of PIK3R1 mRNA] (PMID 32652086)
- capsazepine inhibits the reaction [Olanzapine results in decreased expression of POMC mRNA] (PMID 32652086)
- Metformin inhibits the reaction [Olanzapine results in decreased expression of POMC mRNA] (PMID 32652086)
- Ruthenium Red inhibits the reaction [Olanzapine results in decreased expression of POMC mRNA] (PMID 32652086)
- capsazepine inhibits the reaction [Olanzapine results in increased expression of PRKAG2 mRNA] (PMID 32652086)
- Metformin inhibits the reaction [Olanzapine results in increased expression of PRKAG2 mRNA] (PMID 32652086)
- Ruthenium Red inhibits the reaction [Olanzapine results in increased expression of PRKAG2 mRNA] (PMID 32652086)
- Dietary Fats promotes the reaction [Olanzapine results in decreased activity of SOD1 protein] (PMID 37019375)
- Olanzapine results in increased activity of and results in increased expression of SREBF1 protein (PMID 17651982)
- capsazepine inhibits the reaction [Olanzapine results in increased expression of TNF protein] (PMID 32652086)
- Dietary Fats promotes the reaction [Olanzapine results in increased expression of TNF protein] (PMID 37019375)
- Lithium inhibits the reaction [Olanzapine results in increased expression of TNF mRNA] (PMID 30695037)
- Lithium inhibits the reaction [Olanzapine results in increased expression of TNF protein] (PMID 30695037)
- Metformin inhibits the reaction [Olanzapine results in increased expression of TNF protein] (PMID 32652086)
- Ruthenium Red inhibits the reaction [Olanzapine results in increased expression of TNF protein] (PMID 32652086)
- capsazepine inhibits the reaction [Olanzapine results in increased expression of TRPV1 mRNA] (PMID 32652086)
- Ruthenium Red inhibits the reaction [Olanzapine results in increased expression of TRPV1 mRNA] (PMID 32652086)
- Ruthenium Red inhibits the reaction [Olanzapine results in increased expression of TRPV3 mRNA] (PMID 32652086)

Effects on cell and tissue processes:
- [Olanzapine results in increased activity of SREBF1 protein] which results in increased adipose tissue development, in 3T3-L1 Cells (PMID 17651982)
- Olanzapine results in increased adipose tissue development, in 3T3-L1 Cells (PMID 17651982)
- Olanzapine results in decreased carnitine biosynthetic process, in Liver (PMID 31437515)
- [Olanzapine results in decreased carnitine biosynthetic process] which results in decreased abundance of Carnitine, in Liver (PMID 31437515)
- Olanzapine results in decreased carnitine transport, in Hepatocytes, Cells, Cultured (PMID 31437515)
- [Olanzapine results in decreased carnitine transport] which results in decreased uptake of Carnitine analog, in Hepatocytes, Cells, Cultured (PMID 31437515)
- capsazepine inhibits the reaction [Olanzapine results in decreased cholesterol homeostasis], in Serum (PMID 32652086)
- capsazepine inhibits the reaction [[Olanzapine results in decreased cholesterol homeostasis] which results in increased abundance of Cholesterol, LDL], in Serum (PMID 32652086)
- Metformin inhibits the reaction [Olanzapine results in decreased cholesterol homeostasis], in Serum (PMID 32652086)
- Metformin inhibits the reaction [[Olanzapine results in decreased cholesterol homeostasis] which results in decreased abundance of Cholesterol, HDL], in Serum (PMID 32652086)
- Metformin inhibits the reaction [[Olanzapine results in decreased cholesterol homeostasis] which results in increased abundance of Cholesterol, LDL], in Serum (PMID 32652086)
- Olanzapine results in decreased cholesterol homeostasis, in Serum (PMID 32652086)
- [Olanzapine results in decreased cholesterol homeostasis] which results in decreased abundance of Cholesterol, HDL, in Serum (PMID 32652086)
- [Olanzapine results in decreased cholesterol homeostasis] which results in increased abundance of Cholesterol, LDL, in Serum (PMID 32652086)
- capsazepine inhibits the reaction [Olanzapine results in increased fat pad development], in Intra-Abdominal Fat (PMID 32652086)
- Metformin inhibits the reaction [Olanzapine results in increased fat pad development], in Intra-Abdominal Fat (PMID 32652086)
- Olanzapine results in increased fat pad development, in Intra-Abdominal Fat (PMID 32652086)
- Ruthenium Red inhibits the reaction [Olanzapine results in increased fat pad development], in Intra-Abdominal Fat (PMID 32652086)
- Carnitine inhibits the reaction [[Olanzapine results in decreased fatty acid beta-oxidation] which results in decreased abundance of 3-Hydroxybutyric Acid], in Liver, Mitochondria (PMID 31437515)
- Olanzapine results in decreased fatty acid beta-oxidation, in Liver, Mitochondria (PMID 31437515)
- [Olanzapine results in decreased fatty acid beta-oxidation] which results in decreased abundance of 3-Hydroxybutyric Acid, in Liver, Mitochondria (PMID 31437515)
- Olanzapine results in decreased fatty acid oxidation, in Liver, Mitochondria, Liver (PMID 38676573)
- Carnitine inhibits the reaction [Olanzapine results in increased lipid droplet formation], in Hepatocytes (PMID 31437515)
- Olanzapine results in increased lipid droplet formation, in Hepatocytes (PMID 31437515)
- Dietary Fats promotes the reaction [Olanzapine results in increased membrane lipid catabolic process], in Liver (PMID 37019375)
- Olanzapine results in increased membrane lipid catabolic process, in Liver (PMID 37019375)
- Olanzapine results in increased mitotic cell cycle process, in RAW 264.7 Cells (PMID 30695037)
- capsazepine inhibits the reaction [Olanzapine results in increased negative regulation of heat generation], in Body Regions (PMID 32652086)
- capsazepine inhibits the reaction [[Olanzapine results in increased negative regulation of heat generation] which results in decreased temperature homeostasis], in Body Regions (PMID 32652086)
- Metformin inhibits the reaction [Olanzapine results in increased negative regulation of heat generation], in Body Regions (PMID 32652086)
- Metformin inhibits the reaction [[Olanzapine results in increased negative regulation of heat generation] which results in decreased temperature homeostasis], in Body Regions (PMID 32652086)
- Olanzapine results in increased negative regulation of heat generation, in Body Regions (PMID 32652086)
- [Olanzapine results in increased negative regulation of heat generation] which results in decreased temperature homeostasis, in Body Regions (PMID 32652086)
- Ruthenium Red inhibits the reaction [Olanzapine results in increased negative regulation of heat generation], in Body Regions (PMID 32652086)
- Ruthenium Red inhibits the reaction [[Olanzapine results in increased negative regulation of heat generation] which results in decreased temperature homeostasis], in Body Regions (PMID 32652086)
- capsazepine inhibits the reaction [Olanzapine results in increased negative regulation of locomotion involved in locomotory behavior], in Body Regions (PMID 32652086)
- Olanzapine results in increased negative regulation of locomotion involved in locomotory behavior, in Body Regions (PMID 32652086)
- Ruthenium Red inhibits the reaction [Olanzapine results in increased negative regulation of locomotion involved in locomotory behavior], in Body Regions (PMID 32652086)
- capsazepine inhibits the reaction [Olanzapine results in increased positive regulation of eating behavior] (PMID 32652086)
- Metformin inhibits the reaction [Olanzapine results in increased positive regulation of eating behavior] (PMID 32652086)
- Olanzapine results in increased positive regulation of eating behavior (PMID 32652086)
- Ruthenium Red inhibits the reaction [Olanzapine results in increased positive regulation of eating behavior] (PMID 32652086)
- Olanzapine results in increased positive regulation of inflammatory response, in RAW 264.7 Cells (PMID 30695037)
- capsazepine inhibits the reaction [Olanzapine results in increased positive regulation of insulin secretion], in Serum (PMID 32652086)
- Metformin inhibits the reaction [Olanzapine results in increased positive regulation of insulin secretion], in Serum (PMID 32652086)
- Olanzapine results in increased positive regulation of insulin secretion, in Serum (PMID 32652086)
- Ruthenium Red inhibits the reaction [Olanzapine results in increased positive regulation of insulin secretion], in Serum (PMID 32652086)
- Lithium promotes the reaction [Olanzapine results in increased positive regulation of macrophage proliferation], in RAW 264.7 Cells (PMID 30695037)
- Olanzapine promotes the reaction [Lithium results in increased positive regulation of macrophage proliferation], in RAW 264.7 Cells (PMID 30695037)
- Olanzapine results in increased positive regulation of macrophage proliferation, in RAW 264.7 Cells (PMID 30695037)
- capsazepine inhibits the reaction [Olanzapine results in increased positive regulation of multicellular organism growth], in Body Regions (PMID 32652086)
- Metformin inhibits the reaction [Olanzapine results in increased positive regulation of multicellular organism growth], in Body Regions (PMID 32652086)
- Olanzapine results in increased positive regulation of multicellular organism growth, in Body Regions (PMID 32652086)
- Ruthenium Red inhibits the reaction [Olanzapine results in increased positive regulation of multicellular organism growth], in Body Regions (PMID 32652086)
- Lithium inhibits the reaction [Olanzapine results in increased positive regulation of nitric oxide biosynthetic process], in RAW 264.7 Cells (PMID 30695037)
- Olanzapine results in increased positive regulation of nitric oxide biosynthetic process, in RAW 264.7 Cells (PMID 30695037)
- Lithium inhibits the reaction [Olanzapine results in increased positive regulation of reactive oxygen species biosynthetic process], in RAW 264.7 Cells (PMID 30695037)
- Olanzapine results in increased positive regulation of reactive oxygen species biosynthetic process, in RAW 264.7 Cells (PMID 30695037)
- Carnitine inhibits the reaction [Olanzapine results in increased triglyceride biosynthetic process], in Liver (PMID 31437515)
- Olanzapine results in increased triglyceride biosynthetic process, in Liver (PMID 31437515)
- capsazepine inhibits the reaction [Olanzapine results in decreased triglyceride homeostasis], in Serum (PMID 32652086)
- capsazepine inhibits the reaction [[Olanzapine results in decreased triglyceride homeostasis] which results in increased abundance of Triglycerides], in Serum (PMID 32652086)
- Olanzapine results in decreased triglyceride homeostasis, in Serum (PMID 32652086)
- [Olanzapine results in decreased triglyceride homeostasis] which results in increased abundance of Triglycerides, in Serum (PMID 32652086)
- Ruthenium Red inhibits the reaction [Olanzapine results in decreased triglyceride homeostasis], in Serum (PMID 32652086)
- Ruthenium Red inhibits the reaction [[Olanzapine results in decreased triglyceride homeostasis] which results in increased abundance of Triglycerides], in Serum (PMID 32652086)
